Increased fat mass leads to Increased pro-inflammatory cytokine expression
Key event relationship 2901, AOP-Wiki
Upstream event: Increased fat mass
Downstream event: Increased pro-inflammatory cytokine expression

Part of:
- ERa inactivation alters AT expansion and functions and leads to insulin resistance and metabolically unhealthy obesity (AOP 493)